Candidate Homo sapiens genes, from OCR of the figure and alias matching: IRS1, MTOR, APP

Caption: Schematic representation of insulin signaling with highlighted in red pathways found to promote brain insulin resistance in AD and DS. Under physiological conditions, the activation of insulin signaling requires the binding of insulin to the insulin receptor (IR), which auto-phosphorylates on Tyr residues (e.g., Tyr1158/1162/1163) and promotes the receptor tyrosine kinase-mediated phosphorylation of its substrate (IRS1) on specific Tyr residues (e.g., 632). In parallel, IR phosphorylates BVR-A on specific Tyr residues and activates BVR-A to function as Ser/Thr/Tyr kinase. Then, as part of a regulatory loop, BVR-A phosphorylates IRS1 on inhibitory Ser residues (Ser307/312/616) to avoid IRS1 aberrant activation in response to IR. Once activated, IRS1 works as a scaffold protein, driving the activation of the two main harms of the insulin signaling: (1) the MAPK pathway (ERK1/2) mainly involved in gene transcription and (2) the PI3K/Akt axis that is critical for linking upstream effectors (IR and IRS1) with downstream proteins mediating insulin neurotrophic outcomes. Activation of the PI3K/Akt axis is regulated by the phosphatase PTEN, which reduces PIP3 levels required for Akt activation as well as for increasing the expression of PKCζ. Akt promotes the phosphorylation of several targets, among which are: (1) GSK3β (on Ser9, inhibitory site), which has a role energy production; (2) mTOR (on Ser2448, activating site), which regulates protein synthesis and autophagy; and (3) AS160 (on Thr642, activating site). This latter, together with PKCζ, is responsible for the translocation of GLUT4-containing vesicles to the plasma membrane to mediate glucose uptake. Furthermore, Akt stimulates the upregulation of HKII, which is a pivotal enzyme involved in glucose metabolism and thus energy production. During the development of brain insulin resistance, a dysregulation of a number of these proteins was observed. In particular, brain insulin resistance phenomenon is characterized by key events such as reduced IR protein levels and/or increased IRS1 inhibitory phosphorylation levels (e.g., Ser307, Ser636), that are responsible for the uncoupling between IR and IRS1. As result, despite insulin binding to IR, IR-mediated activation of IRS1 does not occur. Downstream from IRS1, the aberrant activation of the PI3K/Akt/mTOR axis was observed. This event promotes the uncontrolled activation of mTOR able to phosphorylate IRS1 on inhibitory sites. Moreover, brain insulin resistance was associated with increased Aβ production, which was in turn responsible for IR internalization and thus reduced IR protein available at the plasma membrane to bind insulin. Furthermore, increased inflammatory processes promote a rise of TNFα levels, which favors the activation of stress-induced kinases (i.e., JNK, IKK, PKR) and ER stress, which are all events known to favor IRS1 inhibition. Finally, many of the above described pathways are associated with increased oxidative stress levels, which further contribute to IRS1 inhibition and thus insulin signaling deregulation. Red plain lines/arrows: increased during AD and DS; red dotted lines/arrows: reduced during AD and DS.
Paper: Down Syndrome Is a Metabolic Disease: Altered Insulin Signaling Mediates Peripheral and Brain Dysfunctions. Mara Dierssen, et al. Front Neurosci. 2020;14:670. PMC7360727, F2
Pathway figure: Insulin signaling with highlighted in red pathways found to promote brain insulin resistance in AD and DS
